Decreased fatty acid oxidation contributes to CKD progression
The Evolving Understanding of the Contribution of Lipid Metabolism to Diabetic Kidney Disease. Krisztian Stadler, et al. Curr Diab Rep. ;15(7):40-40. PMC4548922, F2

Decreased fatty acid oxidation contributes to CKD progression. Schematic model describing lipid abnormalities in renal tubule cells during fibrosis. Renal tubule cells take up long-chain fatty acids taken up via CD36. Fatty acids are then either stored in lipid droplets or oxidized in the mitochondria. The rate-limiting step in fatty acid oxidation is the uptake of fatty acids by mitochondria; this is regulated by CPT1. The RXR/PGC1a complex plays a critical role in transcriptional regulation of fatty acid oxidation and mitochondrial biogenesis. Smad3 and TGFB1 and the LKB1 and AMPK pathway play an important role in regulating the PGC1a/RXR complex. Defective fatty acid oxidation in CKD results in energy depletion and increased apoptosis and dedifferentiation and kidney fibrosis development. CD36 CD36 molecule (thrombospondin receptor); TGFB1 transforming growth factor, beta 1; RXR retinoid X receptor, alpha; PGC1A peroxisome proliferator-activated receptor gamma, coactivator 1 alpha; LKB1 liver kinase B1; AMPK AMPK-activated protein kinase; CPT1 carnitine palmitoyltransferase

Candidate Homo sapiens genes, from OCR of the figure and alias matching: CD36, TGFB1, SMAD3
